B cell receptor signalling pathway controls B-cell fate and function
Bruton’s tyrosine kinase inhibitors and their clinical potential in the treatment of B-cell malignancies: focus on ibrutinib. Amin Aalipour, et al. Ther Adv Hematol. 2014 Aug;5(4):121-133. PMC4212313, F1

The B cell receptor signalling pathway controls B-cell fate and function. Reprinted from with permission from Wiley. BTK, Bruton’s tyrosine kinase; IKK, IκB Kinase MAPK, mitogen-activated protein kinase; NFκB, nuclear factor κB; PI3Kδ, phosphoinositide 3-kinase; PIP2, phosphatidylinositol 4,5 bisphosphate; PIP3, phosphatidylinositol 3,4,5 triphosphate; PKC, protein kinase C; PLCγ2, phospholipase C γ2.

Candidate Homo sapiens genes, from OCR of the figure and alias matching: LYN, SYK, FYN, BTK, PLCG2
